MNXR194030: reaction in the MetaNetX namespace

Reaction: H(+) [side 1] + ADP [side 1] + Fe(III)-petrobactin [side 1] + phosphate [side 1] = ATP [side 1] + Fe(III)-petrobactin [side 2] + H2O [side 1]
Mass and charge balanced. Transport between compartments.
EC numbers: 7.2.2

The same reaction in each source database:
- MetaCyc TRANS-RXN-453: iron(III)-petrobactin [outside] + ATP [inside] + H2O [inside] => iron(III)-petrobactin [inside] + ADP [inside] + phosphate [inside] + H+ [inside]
